Target: BBLN
Organism: Homo sapiens
Identifier: Q9BUW7
Protein name: Bublin coiled-coil protein

Regulation collected from pathway and interaction resources:
Binding partners, no direction known: ATP6V1D [HINT, HuRI, IntAct; PMID 33961781, 35271311, 32296183]; KRT20 [HPRD, HuRI, IntAct, SPIKE; PMID 16189514, 25416956, 32296183]; THAP11 [DIP, HINT, HuRI; PMID 18330356]

Intercellular roles and location: intracellular